COMMD5 (COMM domain containing 5)
Homo sapiens, CollecTRI2

Regulator class: candidate transcription cofactor
Content: signed links from curated resources and from text mining of abstracts (ExTRI2); counts in brackets are statements of an increase or a decrease

Activated targets (2):
- NPPA (natriuretic peptide A): ExTRI2; PMID 36804542
- NOS3 (nitric oxide synthase 3): ExTRI2; PMID 36804542

Targets with no sign in the literature, given a positive sign by the database's default rules (1):
- EGFR (epidermal growth factor receptor): ExTRI2; PMID 34083270, 30021164
